A KEGG ortholog group

[Pathways]
* Cationic antimicrobial peptide (CAMP) resistance (map01503)

[Functional classification]
* KEGG Orthology (KO) > Brite Hierarchies > Protein families: genetic information processing > Chaperones and folding catalysts
* Enzymes > 1. Oxidoreductases > 1.8  Acting on a sulfur group of donors > 1.8.4  With a disulfide as acceptor > 1.8.4.15  this ortholog
* Chaperones and folding catalysts > Protein folding catalysts > Protein disulfide isomerase

Name of this ortholog: protein dithiol oxidoreductase (disulfide-forming)
KEGG ortholog K03673
Symbol: dsbA
EC: 1.8.4.15

[Genes in model organisms]
* Escherichia coli K-12 MG1655: dsbA
* Pseudomonas aeruginosa PAO1: dsbA

[Cross-references]
* COG: COG0526

[References]
* Akiyama Y et al. In vitro catalysis of oxidative folding of disulfide-bonded proteins by the Escherichia coli dsbA (ppfA) gene product. J Biol Chem 267:22440-5 (1992) PMID:1429594
